enabled by tnni1b Drer
Organism: Danio rerio
Type: Gene Ontology causal activity model
Gene products: tnni1b

Activities:
1. activity of tnni1b [PMID 30044923]
   part of: heart valve development [PMID 30044923]